Organism: Homo sapiens
Source: CollecTRI2
Regulator class: DNA-binding transcription factor
Content: signed links from curated resources and from text mining of abstracts (ExTRI2); counts in brackets are statements of an increase or a decrease

Activated targets (20):
- ALAS2 (5'-aminolevulinate synthase 2): ExTRI2; PMID 17768398
- ARGLU1 (arginine and glutamate rich 1): ExTRI2 (2 up, 0 down); PMID 21518914
- AXL (AXL receptor tyrosine kinase): ExTRI2; PMID 28356518
- BBC3 (BCL2 binding component 3): ExTRI2; PMID 33042406
- ELN (elastin): ExTRI2; PMID 36151473
- GABRA2 (gamma-aminobutyric acid type A receptor subunit alpha2): ExTRI2; PMID 30664766
- HAS2 (hyaluronan synthase 2): ExTRI2; PMID 19416972
- HMOX1 (heme oxygenase 1): ExTRI2; PMID 29309760
- IFNG (interferon gamma): ExTRI2; PMID 26491197, 32318068
- INPP4B (inositol polyphosphate-4-phosphatase type II B): ExTRI2; PMID 21224358
- IRF3 (interferon regulatory factor 3): ExTRI2; PMID 35849243
- LGALS4 (galectin 4): ExTRI2; PMID 11115777
- MECP2 (methyl-CpG binding protein 2): ExTRI2; PMID 30463906
- PRAP1 (proline rich acidic protein 1): ExTRI2; PMID 17407600
- RGS1 (regulator of G protein signaling 1): ExTRI2; PMID 36151473
- SMAD2 (SMAD family member 2): ExTRI2; PMID 26589942
- SMAD3 (SMAD family member 3): ExTRI2; PMID 26589942
- TRH (thyrotropin releasing hormone): ExTRI2, TFactS, NTNU Curated (4 up, 1 down); PMID 10537125, 11713232, 9827656
- VEGFA (vascular endothelial growth factor A): ExTRI2; PMID 19696011, 17407600
- WNT2B (Wnt family member 2B): ExTRI2; PMID 35660418

Repressed targets (130):
- HIF1A (hypoxia inducible factor 1 subunit alpha): ExTRI2 (1 up, 1 down); PMID 23149916, 37559436
- FOLR1 (folate receptor alpha): GEREDB; PMID 17599049
- CGA (glycoprotein hormones, alpha polypeptide): ExTRI2, NTNU Curated (0 up, 2 down); PMID 19196836
- RARB (retinoic acid receptor beta): ExTRI2; PMID 16730330, 32217463, 18767146
- ATF3 (activating transcription factor 3): ExTRI2; PMID 36151473
- IL23A (interleukin 23 subunit alpha): ExTRI2; PMID 36238311
- PTGS2 (prostaglandin-endoperoxide synthase 2): ExTRI2, NTNU Curated (0 up, 5 down); PMID 17440114
- KDM6B (lysine demethylase 6B): ExTRI2; PMID 28338398
- HBG1 (hemoglobin subunit gamma 1): ExTRI2 (0 up, 3 down); PMID 30463901, 16849648, 35003571
- MYBL2 (MYB proto-oncogene like 2): ExTRI2; PMID 11997503
- BCL3 (BCL3 transcription coactivator): ExTRI2; PMID 18052923
- STAT1 (signal transducer and activator of transcription 1): ExTRI2; PMID 35081368
- SERPINF1 (serpin family F member 1): ExTRI2 (0 up, 2 down); PMID 19608741
- TGFBRAP1 (transforming growth factor beta receptor associated protein 1): ExTRI2; PMID 20466759
- CDKN2C (cyclin dependent kinase inhibitor 2C): ExTRI2; PMID 17999998
- PPARA (peroxisome proliferator activated receptor alpha): ExTRI2 (0 up, 8 down); PMID 37524243, 25998209, 37591884, 21179166, 22183976, 22078871
- SNAI2 (snail family transcriptional repressor 2): ExTRI2, TRRUST, SIGNOR, NTNU Curated (0 up, 9 down); PMID 18588516, 20101232, 36384125
- CNOT2 (CCR4-NOT transcription complex subunit 2): ExTRI2; PMID 16712523
- BAX (BCL2 associated X, apoptosis regulator): ExTRI2; PMID 23840792
- CYP3A4 (cytochrome P450 family 3 subfamily A member 4): ExTRI2, NTNU Curated (0 up, 2 down); PMID 12072427, 15269186
- SIAH1 (siah E3 ubiquitin protein ligase 1): ExTRI2; PMID 29949759
- CD34 (CD34 molecule): ExTRI2; PMID 26500885
- MIR30D (microRNA 30d): ExTRI2 (0 up, 2 down); PMID 26432290
- IL6 (interleukin 6): ExTRI2 (0 up, 2 down); PMID 31565033, 36238311
- ESRRA (estrogen related receptor alpha): ExTRI2 (0 up, 2 down); PMID 23028049, 25998209
- MMP13 (matrix metallopeptidase 13): ExTRI2; PMID 36151473
- G0S2 (G0/G1 switch 2): TRRUST; PMID 23098689
- CD82 (CD82 molecule): ExTRI2 (1 up, 1 down); PMID 27340776, 12150997
- EZH2 (enhancer of zeste 2 polycomb repressive complex 2 subunit): ExTRI2; PMID 27773593
- ADRB2 (adrenoceptor beta 2): ExTRI2; PMID 18052923
- FLT3 (fms related receptor tyrosine kinase 3): ExTRI2 (0 up, 6 down); PMID 22514634, 23940660, 26500885
- FZD1 (frizzled class receptor 1): ExTRI2; PMID 35660418
- LPL (lipoprotein lipase): ExTRI2; PMID 16260719, 26019118
- RUNX1T1 (RUNX1 partner transcriptional co-repressor 1): ExTRI2 (0 up, 2 down); PMID 9819404, 15109542
- MMP2 (matrix metallopeptidase 2): ExTRI2; PMID 17079677
- MIR199A2 (microRNA 199a-2): ExTRI2; PMID 34774795
- POU5F1 (POU class 5 homeobox 1): ExTRI2; PMID 35875100
- PDK4 (pyruvate dehydrogenase kinase 4): GOA; PMID 19955185
- FASN (fatty acid synthase): ExTRI2 (0 up, 2 down); PMID 18052923, 28960380
- FOSL1 (FOS like 1, AP-1 transcription factor subunit): ExTRI2; PMID 17599049
- THRSP (thyroid hormone responsive): ExTRI2; PMID 18052923
- MMP12 (matrix metallopeptidase 12): ExTRI2; PMID 36151473
- CPT1A (carnitine palmitoyltransferase 1A): GOA; PMID 19955185
- MAP1LC3A (microtubule associated protein 1 light chain 3 alpha): ExTRI2; PMID 37590294
- RORA (RAR related orphan receptor A): ExTRI2; PMID 14570920
- HMGB1 (high mobility group box 1): ExTRI2; PMID 33061810
- TBL1XR1 (TBL1X/Y related 1): ExTRI2; PMID 28475176
- PSME3 (proteasome activator subunit 3): ExTRI2; PMID 24157709
- IL2 (interleukin 2): ExTRI2, GEREDB (2 up, 2 down); PMID 17559812
- CYP26A1 (cytochrome P450 family 26 subfamily A member 1): ExTRI2; PMID 16730330
- CXADR (CXADR cell adhesion molecule): ExTRI2; PMID 14561088
- DACH1 (dachshund family transcription factor 1): ExTRI2; PMID 14525983
- HDAC3 (histone deacetylase 3): ExTRI2 (2 up, 2 down); PMID 19037247, 11509652, 15805470, 10860984, 21030595
- TCF4 (transcription factor 4): ExTRI2; PMID 18632669
- KDR (kinase insert domain receptor): ExTRI2 (0 up, 2 down); PMID 18006642
- NRF1 (nuclear respiratory factor 1): ExTRI2; PMID 21233487
- JUN (Jun proto-oncogene, AP-1 transcription factor subunit): ExTRI2; PMID 29472387
- ETV6 (ETS variant transcription factor 6): ExTRI2; PMID 11439334
- NR1H3 (nuclear receptor subfamily 1 group H member 3): ExTRI2; PMID 25998209
- NR3C1 (nuclear receptor subfamily 3 group C member 1): ExTRI2, NTNU Curated (0 up, 3 down); PMID 23428870, 12569182
- MYOCD (myocardin): ExTRI2; PMID 36151473
- IL27 (interleukin 27): ExTRI2; PMID 36565644
- CYP24A1 (cytochrome P450 family 24 subfamily A member 1): ExTRI2; PMID 16141343
- BACE1 (beta-secretase 1): ExTRI2; PMID 26240147
- CYP19A1 (cytochrome P450 family 19 subfamily A member 1): ExTRI2; PMID 23846226
- FGF8 (fibroblast growth factor 8): ExTRI2 (0 up, 2 down); PMID 27506116
- CCND1 (cyclin D1): ExTRI2, NTNU Curated; PMID 18632669
- NKX3-1 (NK3 homeobox 1): ExTRI2; PMID 16373395
- KLK3 (kallikrein related peptidase 3): ExTRI2; PMID 16373395, 12124798
- CCL2 (C-C motif chemokine ligand 2): ExTRI2; PMID 32323032, 35149852
- MAP3K11 (mitogen-activated protein kinase kinase kinase 11): ExTRI2; PMID 28388540
- PPARGC1A (PPARG coactivator 1 alpha): ExTRI2; PMID 19710360
- VDR (vitamin D receptor): ExTRI2 (1 up, 2 down); PMID 19126649, 23087083, 16886664
- PRDM1 (PR/SET domain 1): ExTRI2; PMID 26786103
- BCL2L11 (BCL2 like 11): ExTRI2 (0 up, 3 down); PMID 29038463, 29162920
- MEF2A (myocyte enhancer factor 2A): ExTRI2; PMID 31622030
- MIR200C (microRNA 200c): ExTRI2; PMID 25791170
- HOXC6 (homeobox C6): ExTRI2, NTNU Curated (0 up, 2 down); PMID 21683083
- SREBF1 (sterol regulatory element binding transcription factor 1): ExTRI2, IntAct, NTNU Curated (1 up, 1 down); PMID 26120082, 20339114, 12897148
- MAPK8 (mitogen-activated protein kinase 8): ExTRI2; PMID 11931768
- SOCS3 (suppressor of cytokine signaling 3): ExTRI2; PMID 36565644
- CXCL10 (C-X-C motif chemokine ligand 10): ExTRI2, NTNU Curated (0 up, 5 down); PMID 22675025, 23669876
- B2M (beta-2-microglobulin): ExTRI2; PMID 16373395
- ATF6 (activating transcription factor 6): ExTRI2; PMID 27239042
- NR1D1 (nuclear receptor subfamily 1 group D member 1): ExTRI2; PMID 9482666, 24794873
- IL10 (interleukin 10): ExTRI2 (1 up, 2 down); PMID 36238311, 36565644, 28074841
- HLA-G (major histocompatibility complex, class I, G): ExTRI2; PMID 16373395
- ASCL2 (achaete-scute family bHLH transcription factor 2): ExTRI2 (0 up, 2 down); PMID 16024779
- EFNA3 (ephrin A3): ExTRI2; PMID 30231063
- IGF1 (insulin like growth factor 1): ExTRI2, TRRUST; PMID 18193094
- TP53 (tumor protein p53): ExTRI2 (0 up, 3 down); PMID 35875100
- CA2 (carbonic anhydrase 2): ExTRI2; PMID 11889044
- CDKN3 (cyclin dependent kinase inhibitor 3): ExTRI2; PMID 17999998
- TSHB (thyroid stimulating hormone subunit beta): ExTRI2, NTNU Curated (0 up, 4 down); PMID 24794873, 16216492
- ARNT (aryl hydrocarbon receptor nuclear translocator): ExTRI2; PMID 27773593
- CYP2B6 (cytochrome P450 family 2 subfamily B member 6): ExTRI2; PMID 22044162
- PLIN1 (perilipin 1): ExTRI2 (1 up, 1 down); PMID 25572392
- MT2A (metallothionein 2A): ExTRI2; PMID 19595997
- ZMYND11 (zinc finger MYND-type containing 11): ExTRI2; PMID 10734313
- BMAL1 (basic helix-loop-helix ARNT like 1): ExTRI2 (0 up, 5 down); PMID 18037887, 15761026, 35149852, 26670607
- IFNA1 (interferon alpha 1): ExTRI2; PMID 32644192
- ESR1 (estrogen receptor 1): ExTRI2, TRRUST (0 up, 8 down); PMID 20101232, 22622808, 19147702, 33710697, 12738788
- TNFSF11 (TNF superfamily member 11): ExTRI2, GEREDB (0 up, 2 down); PMID 17891780, 17519354
- CEBPA (CCAAT enhancer binding protein alpha): ExTRI2 (0 up, 3 down); PMID 35983582, 21474540, 34857762, 26019118
- GADD45A (growth arrest and DNA damage inducible alpha): ExTRI2; PMID 23087083
- SPTB (spectrin beta, erythrocytic): ExTRI2; PMID 11889044
- MYOD1 (myogenic differentiation 1): ExTRI2; PMID 10406466
- CDKN1A (cyclin dependent kinase inhibitor 1A): ExTRI2, NTNU Curated (1 up, 14 down); PMID 20696891, 22253232, 24821727, 24821728, 20466759, 34073371, 17999998, 33755722 and 3 more
- CD8B (CD8 subunit beta): ExTRI2; PMID 16491076
- AKT1 (AKT serine/threonine kinase 1): ExTRI2 (0 up, 2 down); PMID 17606624
- PPARG (peroxisome proliferator activated receptor gamma): ExTRI2, TRRUST, SIGNOR (0 up, 23 down); PMID 20462215, 22395773, 29996896, 38030614, 19126649, 15691842, 31604693, 37349757 and 11 more
- FOXQ1 (forkhead box Q1): ExTRI2; PMID 30807702
- SPNS1 (SPNS lysolipid transporter 1, lysophospholipid): ExTRI2; PMID 20374706
- HES1 (hes family bHLH transcription factor 1): ExTRI2, GEREDB (1 up, 3 down); PMID 11884528, 18829436, 21518914
- COL1A2 (collagen type I alpha 2 chain): ExTRI2; PMID 15234273
- TSC22D1 (TSC22 domain family member 1): ExTRI2; PMID 16373395
- ABCA1 (ATP binding cassette subfamily A member 1): ExTRI2; PMID 12897148
- F2R (coagulation factor II thrombin receptor): ExTRI2 (0 up, 2 down); PMID 8090215, 12799135
- AR (androgen receptor): ExTRI2, TRRUST (2 up, 8 down); PMID 21720703, 16373395, 14744261, 12089345, 15598662, 15882980, 35709754, 15617028
- LIN28A (lin-28 RNA binding posttranscriptional regulator A): ExTRI2; PMID 32697599
- TLR9 (toll like receptor 9): ExTRI2; PMID 35849243
- UGT1A1 (UDP glucuronosyltransferase family 1 member A1): ExTRI2 (0 up, 2 down); PMID 28167773
- PGR (progesterone receptor): ExTRI2, GEREDB (0 up, 3 down); PMID 9544987, 9488452
- CD44 (CD44 molecule (IN blood group)): ExTRI2, NTNU Curated (0 up, 2 down); PMID 15701601
- TNF (tumor necrosis factor): ExTRI2; PMID 31565033, 18832723
- CRH (corticotropin releasing hormone): ExTRI2, NTNU Curated (0 up, 2 down); PMID 18006628
- IGFBP3 (insulin like growth factor binding protein 3): ExTRI2, TRRUST (0 up, 2 down); PMID 23098689, 17519354
- NR1D2 (nuclear receptor subfamily 1 group D member 2): ExTRI2; PMID 33571111
- TGFB1 (transforming growth factor beta 1): ExTRI2 (0 up, 2 down); PMID 12716897, 26420484
- ACACB (acetyl-CoA carboxylase beta): ExTRI2; PMID 28960380

Targets with no sign in the literature, given a negative sign by the database's default rules (50):
- UGT1A3 (UDP glucuronosyltransferase family 1 member A3): ExTRI2; PMID 16871576
- MUC1 (mucin 1, cell surface associated): ExTRI2; PMID 17717071
- NFKBIA (NFKB inhibitor alpha): ExTRI2; PMID 15811852
- GAST (gastrin): ExTRI2; PMID 24009751
- IL1B (interleukin 1 beta): ExTRI2; PMID 19864602
- CCNB2 (cyclin B2): ExTRI2; PMID 33755722
- HTRA1 (HtrA serine peptidase 1): ExTRI2; PMID 22277881
- ULK3 (unc-51 like kinase 3): ExTRI2; PMID 24335696
- PFKFB1 (6-phosphofructo-2-kinase/fructose-2,6-biphosphatase 1): IntAct; PMID 26120082
- NPEPPS (aminopeptidase puromycin sensitive): ExTRI2; PMID 20812024
- SLC51A (solute carrier family 51 member A): ExTRI2; PMID 23656455
- DDIT3 (DNA damage inducible transcript 3): ExTRI2; PMID 27612013
- HAMP (hepcidin antimicrobial peptide): ExTRI2; PMID 28864822
- NCOA1 (nuclear receptor coactivator 1): ExTRI2; PMID 22088592
- UGT2B17 (UDP glucuronosyltransferase family 2 member B17): IntAct; PMID 26175416
- PROS1 (protein S): ExTRI2; PMID 20200160
- MRPS18B (mitochondrial ribosomal protein S18B): IntAct; PMID 24315104
- CCNC (cyclin C): ExTRI2; PMID 19683536
- IFNB1 (interferon beta 1): ExTRI2; PMID 32644192
- PPARD (peroxisome proliferator activated receptor delta): ExTRI2; PMID 23028049
- DEAF1 (DEAF1 transcription factor): ExTRI2; PMID 23372760
- TNFSF10 (TNF superfamily member 10): ExTRI2; PMID 27612013
- CRABP1 (cellular retinoic acid binding protein 1): ExTRI2; PMID 18767146
- MTA2 (metastasis associated 1 family member 2): ExTRI2; PMID 14527417
- UQCRQ (ubiquinol-cytochrome c reductase complex III subunit VII): IntAct; PMID 24315104
- TSLP (thymic stromal lymphopoietin): ExTRI2; PMID 35409338
- HBB (hemoglobin subunit beta): ExTRI2; PMID 30463901, 16849648
- TYROBP (transmembrane immune signaling adaptor TYROBP): ExTRI2; PMID 25928846
- HMGCS2 (3-hydroxy-3-methylglutaryl-CoA synthase 2): ExTRI2; PMID 18292238
- OXNAD1 (oxidoreductase NAD binding domain containing 1): IntAct; PMID 24315104
- ANGPTL4 (angiopoietin like 4): ExTRI2; PMID 31428774
- TBX1 (T-box transcription factor 1): ExTRI2; PMID 20129917
- KL (klotho): ExTRI2; PMID 33024274
- HK1 (hexokinase 1): IntAct; PMID 26120082
- CTAG1A (cancer/testis antigen 1A): ExTRI2; PMID 23312906
- MRPL49 (mitochondrial ribosomal protein L49): IntAct; PMID 24315104
- CRABP2 (cellular retinoic acid binding protein 2): ExTRI2; PMID 18767146
- ABCB1 (ATP binding cassette subfamily B member 1): ExTRI2; PMID 23562850
- CCNG2 (cyclin G2): ExTRI2; PMID 16608856
- WARS2 (tryptophanyl tRNA synthetase 2, mitochondrial): IntAct; PMID 24315104
- RARA (retinoic acid receptor alpha): ExTRI2; PMID 8816459
- NDUFV1 (NADH:ubiquinone oxidoreductase core subunit V1): IntAct; PMID 24315104
- KLK2 (kallikrein related peptidase 2): ExTRI2; PMID 12124798
- LAPTM5 (lysosomal protein transmembrane 5): ExTRI2; PMID 25928846
- DHCR24 (24-dehydrocholesterol reductase): ExTRI2; PMID 9625221
- TFF1 (trefoil factor 1): ExTRI2; PMID 18768663
- COX8A (cytochrome c oxidase subunit 8A): IntAct; PMID 24315104
- TNFRSF10B (TNF receptor superfamily member 10b): ExTRI2; PMID 27612013
- RAB40B (RAB40B, member RAS oncogene family): ExTRI2; PMID 34768078
- CDK9 (cyclin dependent kinase 9): ExTRI2; PMID 17452463

Regulator: NCOR1 (nuclear receptor corepressor 1)
